# Sucrose 6-phosphate fructohydrolase
KEGG reaction R03921

Equation:
Sucrose 6-phosphate + H2O <=> D-Fructose + D-Glucose 6-phosphate

Compounds:
* H2O (C00001, H2O)
* D-Glucose 6-phosphate (C00092, C6H13O9P)
* D-Fructose (C00095, C6H12O6)
* Sucrose 6-phosphate (C16688, C12H23O14P)

Pathways:
* Starch and sucrose metabolism (map00500)

Enzymes:
* beta-fructofuranosidase (EC 3.2.1.26)

Orthologs:
* beta-fructofuranosidase (INV, sacA, K01193): budding yeast SUC2; Arabidopsis ATBETAFRUCT4, FRUCT5, AT1G62660, cwINV4, CWINV5, ATBFRUCT1, CWINV2, cwINV6
* beta-fructofuranosidase (CINV, K28898): Arabidopsis A/N-InvD, CINV1, A/N-InvA, A/N-InvF, INVH, A/N-InvC, CINV2, A/N-InvB, INV-E
